A compound

Properties:
  Formula: C16H22N4O8S
  Exact mass: 430.1158
  Mol weight: 430.4329

The compound described above: N-Ethylmaleimide-S-glutathione
KEGG compound C11370

Cross-references:
  CAS: 97908-43-5
  PubChem: 13544
  ChEBI: 7270
  NIKKAJI: J2.774.235A
